Class: transporter

Ligands:
1. estradiol disulfate (inhibitor, inhibition; pIC50 6.7; human; PMID 12523936)

Target: ABCC4
Family: ABCC subfamily
Genes: human ABCC4; mouse Abcc4; rat Abcc4